Tricarboxylic acid cycle in Vibrio cholerae serotype O1 (strain M66-2)

Class: Carbohydrate metabolism

Sub-pathway: succinate from succinyl-CoA (ligase route)
Step 1 of 1: Succinate--CoA ligase [ADP-forming] subunit beta, gene sucC (VCM66_2009), UniProt C3LP35, EC 6.2.1.5
  succinyl-CoA + ADP + phosphate => succinate + ATP + CoA [RHEA:17661]
  succinyl-CoA + GDP + phosphate => GTP + succinate + CoA [RHEA:22120]
  Cofactors: Mg(2+)
  Function: Succinyl-CoA synthetase functions in the citric acid cycle (TCA), coupling the hydrolysis of succinyl-CoA to the synthesis of either ATP or GTP and thus represents the only step of substrate-level phosphorylation in the TCA. The beta subunit provides nucleotide specificity of the enzyme and binds the substrate succinate, while the binding sites for coenzyme A and phosphate are found in the alpha subunit.
  Evidence for the pathway: by sequence model
